Equation: butan-1-ol + 2 Fe(III)-[cytochrome c] = butanal + 2 Fe(II)-[cytochrome c] + 2 H(+)
Left side:
- butan-1-ol: CHEBI:28885; formula C4H10O, charge 0; SMILES CCCCO
- 2 x Fe(III)-[cytochrome c]: GENERIC:14399; reactive part Fe(3+) (CHEBI:29034)
Right side:
- butanal: CHEBI:15743; formula C4H8O, charge 0; SMILES CCCC=O
- 2 x Fe(II)-[cytochrome c]: GENERIC:10350; reactive part Fe(2+) (CHEBI:29033)
- 2 x H(+) [hydron]: CHEBI:15378; formula H, charge 1; SMILES [H+]
Reaction SMILES (left to right): CCCCO.[Fe+3].[Fe+3]>>[H]C(=O)CCC.[Fe+2].[Fe+2].[H+].[H+]
Status: approved, chemically balanced.
Specific form of: a primary alcohol + 2 Fe(III)-[cytochrome c] = an aldehyde + 2 Fe(II)-[cytochrome c] + 2 H(+) (RHEA:51020)

Enzymes curated in Swiss-Prot (4 proteins, 3 organisms):
- Thauera butanivorans (strain ATCC 43655 / DSM 2080 / JCM 20651 / CCUG 51053 / NBRC 103042 / IAM 12574 / Bu B1211) (Pseudomonas butanovora): bdh (Q9AF95; experimental; PMID:11238982)
- Pseudomonas aeruginosa (strain ATCC 15692 / DSM 22644 / CIP 104116 / JCM 14847 / LMG 12228 / 1C / PRS 101 / PAO1): exaA (Q9Z4J7; curator inference; PMID:19224199, PMID:3144289)
- Pseudomonas putida (strain ATCC 47054 / DSM 6125 / CFBP 8728 / NCIMB 11950 / KT2440): pedH (Q88JH0; physiological direction left-to-right; curator inference; PMID:28655819); pedE (Q88JH5; physiological direction left-to-right; curator inference; PMID:28655819)

Literature: PMID:28655819, PMID:11238982, PMID:12142403, PMID:11889098

Enzyme classification: EC 1.1.2.9, 1-butanol dehydrogenase (cytochrome c)
Gene Ontology function: GO:0052934 alcohol dehydrogenase (cytochrome c) activity
Cross-references: MetaCyc RXN-17642; KEGG R11343
Rhea entry RHEA:43432.
